Automatic matches of the figure's words to Homo sapiens gene names (unchecked): CDH1, CDH2, ARVCF, ARHGEF17, RHOA

Caption: (A) Schematic illustrating the overlapping and distinct roles of E-cadherin and N-cadherin in controlling BC elongation and maintaining hepatic polarity via opposing effects on RhoA activity. E-cadherin activates RhoA at the AJs surrounding the BC and at the cleavage furrow via ARHGEF17, while restricting active RhoA to the division site via NuMA at the lateral membrane during cytokinesis. This spatially restricted RhoA activity enables the recruitment of E-cadherin to nascent cell-cell contacts between daughter cells, promoting new AJ assembly during primordial BC formation and BC elongation. ARHGEF17 and NuMA also contribute to BC elongation by regulating spindle orientation (see below). While N-cadherin shares the role of promoting AJ assembly during primordial BC formation with E-cadherin, it also decreases RhoA activity at AJs via ARVCF and p190B RhoGAP, thereby preventing an unwanted switch from hepatic to columnar polarity.(B) Model depicting the roles of two distinct mechanical forces in regulating spindle orientation during BC elongation. The first force is generated by E-cadherin—NuMA—dynein—astral microtubule pathway at the cell poles (#1), which governs the initial selection of spindle orientation. The second force arises from a RhoA-mediated actomyosin belt at the AJs surrounding the BC membrane, activated by ARHGEF17 (#2). This force stabilizes spindle orientation by anchoring the dividing cell at the BC side of its cleavage furrow and also provides an asymmetric mechanical cue that biases furrow ingression towards the BC (#3 and red arrow). RhoA–ROCK-dependent constriction of the contractile ring enables E-cadherin delivery to the division site during cytokinesis, promoting the formation of a new AJ between daughter cells and driving BC elongation (#4)
Paper: E- and N-cadherin drive hepatic polarity and lumen elongation via opposing effects on RhoA activity. Junya Hayase, et al. bioRxiv. 2025 Oct 06;NA(NA). PMC12632344, F7
Pathway figure: Models for cytokinesis-linked hepatocyte polarization and BC formation
